Treatment with an SLC12A1 antagonist inhibits tumorigenesis in a subset of hepatocellular carcinomas
Treatment with an SLC12A1 antagonist inhibits tumorigenesis in a subset of hepatocellular carcinomas. Fei Teng, et al. Oncotarget. 2016 Aug 16;7(33):53571-53582. PMC5288206, F6

. Scheme of proposed SLC12A1 antagonist contributes to inhibition of liver cancer via the WNK1/ERK5 pathway.

Text mining of the figure suggests these Homo sapiens genes: SLC12A1, WNK1, CCND1
